Masoprocol
Cavia, Comparative Toxicogenomics Database, MeSH D009637

Effects on cell and tissue processes:
- Masoprocol affects leukocyte chemotaxis, in Leukocytes, Mononuclear (PMID 6145764)
